ECM-receptor interaction - Homo sapiens (human)
KEGG pathway hsa04512
Organism: Homo sapiens (human) (Eukaryotes > Animals > Mammals > Primates)
Class: Environmental Information Processing > Signaling molecules and interaction

The extracellular matrix (ECM) consists of a complex mixture of structural and functional macromolecules and serves an important role in tissue and organ morphogenesis and in the maintenance of cell and tissue structure and function. Specific interactions between cells and the ECM are mediated by transmembrane molecules, mainly integrins and perhaps also proteoglycans, CD36, or other cell-surface-associated components. These interactions lead to a direct or indirect control of cellular activities such as adhesion, migration, differentiation, proliferation, and apoptosis. In addition, integrins function as mechanoreceptors and provide a force-transmitting physical link between the ECM and the cytoskeleton. Integrins are a family of glycosylated, heterodimeric transmembrane adhesion receptors that consist of noncovalently bound alpha- and beta-subunits.

Interactions and regulation
COL1A1 group (COL1A1, COL1A2, COL2A1, COL4A1, COL4A2, COL4A3, COL4A4, COL4A5, COL4A6, COL6A1, COL6A2, COL6A3, COL9A1, COL9A2, COL9A3, COL6A6, COL6A5) activates the complex of ITGB1 + ITGA1.
LAMC3 group (LAMC3, LAMB4, LAMA1, LAMA2, LAMA3, LAMA4, LAMA5, LAMB1, LAMB2, LAMB3, LAMC1, LAMC2) activates the complex of ITGB1 + ITGA1.
COL1A1 group activates the complex of ITGA2 + ITGB1.
LAMC3 group activates the complex of ITGA2 + ITGB1.
FN1 activates the complex of ITGA8 + ITGB1.
VTN activates the complex of ITGA8 + ITGB1.
TNC group (TNC, TNN, TNR, TNXB) activates the complex of ITGA8 + ITGB1.
The complex of NPNT + FREM1/FREM2 + FRAS1 activates the complex of ITGA8 + ITGB1.
VTN activates the complex of ITGAV + ITGB3.
FN1 activates the complex of ITGAV + ITGB3.
VWF activates the complex of ITGAV + ITGB3.
SPP1 activates the complex of ITGAV + ITGB3.
IBSP activates the complex of ITGAV + ITGB3.
DMP1 activates the complex of ITGAV + ITGB3.
MEPE activates the complex of ITGAV + ITGB3.
COL1A1 group activates CD44.
CD44 is linked to Hyaluronic acid via Hyaluronic acid.
FN1 activates CD44.
LAMC3 group activates CD44.
COL1A1 group activates SDC1/SDC4.
FN1 activates SDC1/SDC4.
CHAD activates the complex of ITGA2 + ITGB1.
LAMC3 group activates the complex of ITGA3 + ITGB1.
RELN activates the complex of ITGA3 + ITGB1.
COMP group (COMP, THBS1, THBS2, THBS3, THBS4) activates the complex of ITGA3 + ITGB1.
COL1A1 group activates the complex of ITGA3 + ITGB1.
TNC group activates the complex of ITGA9 + ITGB1.
SPP1 activates the complex of ITGA9 + ITGB1.
COL1A1 group activates the complex of ITGA9 + ITGB1.
LAMC3 group activates the complex of ITGA9 + ITGB1.
TNC group activates the complex of ITGAV + ITGB3.
COMP group activates the complex of ITGAV + ITGB3.
VTN activates the complex of ITGA2B + ITGB3.
FN1 activates the complex of ITGA2B + ITGB3.
VWF activates the complex of ITGA2B + ITGB3.
COMP group activates the complex of ITGA2B + ITGB3.
COMP group activates SDC1/SDC4.
TNC group activates SDC1/SDC4.
LAMC3 group activates SV2C/SV2B/SV2A.
FN1 activates the complex of ITGA3 + ITGB1.
FN1 activates the complex of ITGA4 + ITGB1.
SPP1 activates the complex of ITGA4 + ITGB1.
COL1A1 group activates the complex of ITGA10 + ITGB1.
COL1A1 group activates the complex of ITGA11 + ITGB1.
FN1 activates the complex of ITGAV + ITGB1.
VTN activates the complex of ITGAV + ITGB5.
IBSP activates the complex of ITGAV + ITGB5.
SPP1 activates the complex of ITGAV + ITGB5.
FN1 activates the complex of ITGB6 + ITGAV.
COMP group activates CD36.
VWF activates the complex of GP9 + GP1BB + GP1BA + GP5.
COL1A1 group activates GP6.
FN1 activates the complex of ITGA5 + ITGB1.
LAMC3 group activates the complex of ITGA6 + ITGB1.
SPP1 activates the complex of ITGAV + ITGB1.
VTN activates the complex of ITGAV + ITGB1.
DSPP activates the complex of ITGAV + ITGB1.
TNC group activates the complex of ITGB6 + ITGAV.
COL1A1 group activates the complex of ITGB8 + ITGAV.
FN1 activates the complex of ITGB8 + ITGAV.
LAMC3 group activates the complex of ITGB8 + ITGAV.
DSPP activates the complex of ITGB6 + ITGAV.
LAMC3 group activates DAG1.
AGRN activates DAG1.
HSPG2 activates DAG1.
COMP group activates CD47.
LAMC3 group activates the complex of ITGA7 + ITGB1.
FN1 activates the complex of ITGA4 + ITGB7.
VTN activates the complex of ITGB8 + ITGAV.
LAMC3 group activates the complex of ITGB4 + ITGA6.
HMMR is linked to Hyaluronic acid via Hyaluronic acid.

Genes
LAMC3 (10319): laminin subunit gamma 3 [K06247]
CHAD (1101): chondroadherin [K06248]
COL1A1 (1277): collagen type I alpha 1 chain [K06236]
COL1A2 (1278): collagen type I alpha 2 chain [K06236]
COL2A1 (1280): collagen type II alpha 1 chain [K06236, K19719]
COL4A1 (1282): collagen type IV alpha 1 chain [K06237]
COL4A2 (1284): collagen type IV alpha 2 chain [K06237]
COL4A3 (1285): collagen type IV alpha 3 chain [K06237]
COL4A4 (1286): collagen type IV alpha 4 chain [K06237]
COL4A5 (1287): collagen type IV alpha 5 chain [K06237]
COL4A6 (1288): collagen type IV alpha 6 chain [K06237]
COL6A1 (1291): collagen type VI alpha 1 chain [K06238]
COL6A2 (1292): collagen type VI alpha 2 chain [K06238]
COL6A3 (1293): collagen type VI alpha 3 chain [K06238]
COL9A1 (1297): collagen type IX alpha 1 chain [K08131]
COL9A2 (1298): collagen type IX alpha 2 chain [K08131]
COL9A3 (1299): collagen type IX alpha 3 chain [K08131]
COMP (1311): cartilage oligomeric matrix protein [K04659]
COL6A6 (131873): collagen type VI alpha 6 chain [K06238]
FREM1 (158326): FRAS1 related extracellular matrix 1 [K23380]
DAG1 (1605): dystroglycan 1 [K06265]
DMP1 (1758): dentin matrix acidic phosphoprotein 1 [K23328]
DSPP (1834): dentin sialophosphoprotein [K23573]
LAMB4 (22798): laminin subunit beta 4 [K06245]
ITGA11 (22801): integrin subunit alpha 11 [K06587]
SV2C (22987): synaptic vesicle glycoprotein 2C [K06258]
FN1 (2335): fibronectin 1 [K05717]
NPNT (255743): nephronectin [K06824]
COL6A5 (256076): collagen type VI alpha 5 chain [K06238]
GP1BA (2811): glycoprotein Ib platelet subunit alpha [K06261]
GP1BB (2812): glycoprotein Ib platelet subunit beta [K06262]
GP5 (2814): glycoprotein V platelet [K06260]
GP9 (2815): glycoprotein IX platelet [K06263]
LAMA1 (284217): laminin subunit alpha 1 [K05637]
HMMR (3161): hyaluronan mediated motility receptor [K06267]
HSPG2 (3339): heparan sulfate proteoglycan 2 [K06255]
TNC (3371): tenascin C [K06252]
IBSP (3381): integrin binding sialoprotein [K06253]
FREM2 (341640): FRAS1 related extracellular matrix 2 [K23380]
ITGA6 (3655): integrin subunit alpha 6 [K06485]
ITGA1 (3672): integrin subunit alpha 1 [K06480]
ITGA2 (3673): integrin subunit alpha 2 [K06481]
ITGA2B (3674): integrin subunit alpha 2b [K06476]
ITGA3 (3675): integrin subunit alpha 3 [K06482]
ITGA4 (3676): integrin subunit alpha 4 [K06483]
ITGA5 (3678): integrin subunit alpha 5 [K06484]
ITGA7 (3679): integrin subunit alpha 7 [K06583]
ITGA9 (3680): integrin subunit alpha 9 [K06585]
ITGAV (3685): integrin subunit alpha V [K06487]
ITGB1 (3688): integrin subunit beta 1 [K05719]
ITGB3 (3690): integrin subunit beta 3 [K06493]
ITGB4 (3691): integrin subunit beta 4 [K06525]
ITGB5 (3693): integrin subunit beta 5 [K06588]
ITGB6 (3694): integrin subunit beta 6 [K06589]
ITGB7 (3695): integrin subunit beta 7 [K06590]
ITGB8 (3696): integrin subunit beta 8 [K06591]
AGRN (375790): agrin [K06254]
LAMA2 (3908): laminin subunit alpha 2 [K05637]
LAMA3 (3909): laminin subunit alpha 3 [K06240]
LAMA4 (3910): laminin subunit alpha 4 [K06241]
LAMA5 (3911): laminin subunit alpha 5 [K06240]
LAMB1 (3912): laminin subunit beta 1 [K05636]
LAMB2 (3913): laminin subunit beta 2 [K06243]
LAMB3 (3914): laminin subunit beta 3 [K06244]
LAMC1 (3915): laminin subunit gamma 1 [K05635]
LAMC2 (3918): laminin subunit gamma 2 [K06246]
GP6 (51206): glycoprotein VI platelet [K06264]
RELN (5649): reelin [K06249; EC 3.4.21.-]
MEPE (56955): matrix extracellular phosphoglycoprotein [K26442]
SDC1 (6382): syndecan 1 [K06257]
SDC4 (6385): syndecan 4 [K16338]
TNN (63923): tenascin N [K06252]
SPP1 (6696): secreted phosphoprotein 1 [K06250]
THBS1 (7057): thrombospondin 1 [K16857]
THBS2 (7058): thrombospondin 2 [K04659]
THBS3 (7059): thrombospondin 3 [K04659]
THBS4 (7060): thrombospondin 4 [K04659]
TNR (7143): tenascin R [K06252]
TNXB (7148): tenascin XB [K06252]
VTN (7448): vitronectin [K06251]
VWF (7450): von Willebrand factor [K03900]
FRAS1 (80144): Fraser extracellular matrix complex subunit 1 [K23379]
ITGA10 (8515): integrin subunit alpha 10 [K06586]
ITGA8 (8516): integrin subunit alpha 8 [K06584]
CD36 (948): CD36 molecule (CD36 blood group) [K06259]
CD44 (960): CD44 molecule (IN blood group) [K06256]
CD47 (961): CD47 molecule [K06266]
SV2B (9899): synaptic vesicle glycoprotein 2B [K06258]
SV2A (9900): synaptic vesicle glycoprotein 2A [K06258]

Compounds on the reference map, across all species
Hyaluronic acid

Drugs
Levetiracetam (JP19/USP/INN); Piracetam (JAN/USAN/INN); Cilengitide (USAN/INN); Lamifiban hydrochloride (USAN); Seletracetam (USAN/INN); Volociximab (USAN); Firategrast (USAN); Natalizumab (USAN/INN); Vedolizumab (USAN); Brivaracetam (JAN/USAN/INN); Etaracizumab (USAN/INN); Intetumumab (USAN/INN); Fluciclatide F 18 (USAN/INN); Maraciclatide (USAN/INN); Valategrast hydrochloride (USAN); Padsevonil (JAN/USAN); Magrolimab (USAN/INN); Evorpacept (USAN); Lemzoparlimab (USAN/INN); Glenzocimab (USAN/INN); Bexotegrast (USAN/INN); Sigvotatug (USAN/INN); Plosaracetam (USAN/INN); Trosunilimab (USAN/INN)

Related pathways
Focal adhesion

References
van der Flier A and Sonnenberg A. Function and interactions of integrins. Cell Tissue Res 305:285-98 (2001) doi:10.1007/s004410100417
Reddy KV and Mangale SS. Integrin receptors: the dynamic modulators of endometrial function. Tissue Cell 35:260-73 (2003) doi:10.1016/S0040-8166(03)00039-9
Milner R and Campbell IL. The integrin family of cell adhesion molecules has multiple functions within the CNS. J Neurosci Res 69:286-91 (2002) doi:10.1002/jnr.10321
Cichy J and Pure E. The liberation of CD44. J Cell Biol 161:839-43 (2003) doi:10.1083/jcb.200302098
Elenius K and Jalkanen M. Function of the syndecans--a family of cell surface proteoglycans. J Cell Sci 107 ( Pt 11):2975-82 (1994) PMID:7698997
Son YJ et al. The synaptic vesicle protein SV2 is complexed with an alpha5-containing laminin on the nerve terminal surface. J Biol Chem 275:451-60 (2000) doi:10.1074/jbc.275.1.451
Sid B et al. Thrombospondin 1: a multifunctional protein implicated in the regulation of tumor growth. Crit Rev Oncol Hematol 49:245-58 (2004) doi:10.1016/j.critrevonc.2003.09.009
Canobbio I et al. Signalling through the platelet glycoprotein Ib-V-IX complex. Cell Signal 16:1329-44 (2004) doi:10.1016/j.cellsig.2004.05.008
Nieswandt B et al. Glycoprotein VI but not alpha2beta1 integrin is essential for platelet interaction with collagen. EMBO J 20:2120-30 (2001) doi:10.1093/emboj/20.9.2120
Martin PT. Dystroglycan glycosylation and its role in matrix binding in skeletal muscle. Glycobiology 13:55R-66R (2003) doi:10.1093/glycob/cwg076
Toole BP. Hyaluronan: from extracellular glue to pericellular cue. Nat Rev Cancer 4:528-39 (2004) doi:10.1038/nrc1391
Bosman FT and Stamenkovic I. Functional structure and composition of the extracellular matrix. J Pathol 200:423-8 (2003) doi:10.1002/path.1437
van der Ven AT et al. Novel Insights into the Pathogenesis of Monogenic Congenital Anomalies of the Kidney and Urinary Tract. J Am Soc Nephrol 29:36-50 (2018) doi:10.1681/ASN.2017050561
